MNXR207245: reaction in the MetaNetX namespace

Reaction: hydrogencarbonate [side 1] + glycolithocholate 3-sulfate [side 2] + S-Glutathionyl-Ethacrynic-Acid [side 1] = hydrogencarbonate [side 2] + glycolithocholate 3-sulfate [side 1] + S-Glutathionyl-Ethacrynic-Acid [side 2]
Mass and charge balanced. Transport between compartments.

The same reaction in each source database:
- VMH r2186: Bicarbonate [cytosol] + S-Glutathionyl-Ethacrynic-Acid [cytosol] + sulfoglycolithocholate(2-) [extracellular] => Bicarbonate [extracellular] + S-Glutathionyl-Ethacrynic-Acid [extracellular] + sulfoglycolithocholate(2-) [cytosol]
